A compound

Properties
* Formula: C17H14O7
* Exact mass: 330.0740
* Mol weight: 330.29

Classification
* Lipids > PK  Polyketides > PK12 Flavonoids > PK1207 Pterocarpans
* Phytochemical compounds > Flavonoids > Isoflavonoids > Pterocarpans

Name of this compound: Hildecarpin
KEGG compound C10424

Cross-references
* CAS: 99624-64-3
* PubChem: 12609
* LIPIDMAPS: LMPK12070129
* KNApSAcK: C00002533
